FCGRT (Fc fragment of IgG, receptor, transporter, alpha)
Signalling relations curated in SPIKE. Organism: Homo sapiens.

Interacts with: B2M [PMID 10933786]